Cyclobenzaprine (INN)
KEGG drug D07758

Properties
  Formula: C20H21N
  Exact mass: 275.1674
  Mol weight: 275.39

Efficacy
  Antispasmodic, Muscle relaxant

Class
  Musculo-skeletal system agent
  DG02029  Muscle relaxant
  DG01974  Centrally acting muscle relaxant

Classification
  Anatomical Therapeutic Chemical (ATC) classification > M MUSCULO-SKELETAL SYSTEM > M03 MUSCLE RELAXANTS > M03B MUSCLE RELAXANTS, CENTRALLY ACTING AGENTS > M03BX Other centrally acting agents > M03BX08 Cyclobenzaprine
  Drug groups > Musculo-skeletal system agent > DG02029  Muscle relaxant > DG01974  Centrally acting muscle relaxant > DG00775  Cyclobenzaprine

Comment
  Tricyclic
  Same as: C06931
  ATC code: M03BX08
  Chemical structure group: DG00775
  Product (DG00775): D00772<US>

Cross-references
  CAS: 303-53-7
  PubChem: 51092050
  ChEBI: 3996
  LigandBox: D07758
  J-GLOBAL: J5.490I
